Regulated entity: TRPC6
Type: protein
Organism: Homo sapiens
Identifier: Q9Y210
Protein name: Short transient receptor potential channel 6

Curated causal relations that act on it:
1. AGT (Angiotensinogen) up-regulates the activity of TRPC6 (indirect).
  Evidence (PMID 24850910; Homo sapiens): We demonstrated that Ang II evokes concentration-dependent activation of podocyte TRPC6 channels
2. FYN (Tyrosine-protein kinase Fyn) up-regulates the activity of TRPC6 by phosphorylation.
  Evidence (PMID 21471003; Homo sapiens): Fyn phosphorylates TRPC6 and increases its diacylglycerol stimulated single channel activity.
3. SRC (Proto-oncogene tyrosine-protein kinase Src) up-regulates the activity of TRPC6 by phosphorylation at Tyr31 (RRNESQDyLLMDSEL).
  Evidence (PMID 21471003; Homo sapiens): TRPC6 Y31 and Y284 are phosphorylated by Src family kinase in isolated glomeruli.
4. PRKG1 (cGMP-dependent protein kinase 1) down-regulates the activity of TRPC6 by phosphorylation at Thr70 (RLAHRRQtVLREKGR), Ser322 (KNDYKKLsMQCKDFV).
  Evidence (PMID 19961855; in vitro): PKG phosphorylated TRPC6, and both T70 and S322 were targeted. Both sites were functionally relevant, as 8Br-cGMP strongly suppressed current in wild-type TRPC6 channels, but not in those with phospho-silencing mutations (T70A, S322A or S322Q).